IL-2 signaling pathway
Organism: Canis familiaris. WikiPathways WP1091.
This pathway was inferred from Homo sapiens pathway WP49(r20779)] with a 94% conversion rate.
Classified as: interleukin-2 signaling pathway

IL-2 is a multifunctional cytokine with pleiotropic effects on several cells of the immune system. IL-2 was originally discovered as a T cell growth factor, but it was also found to have actions related to B cell proliferation, and cytolytic activity of natural killer cells. IL-2 also activates lymphokine activated killer cells. In contrast to its proliferative effects, IL-2 also has potent activity in a process known as activation-induced cell death. More recently, IL-2 was shown to promote tolerance through its effects on regulatory T cell development. IL-2 clinically has anti-cancer effects as well as utility in supporting T cell numbers in HIV/AIDS. There are three classes of IL-2 receptors, binding IL-2 with low, intermediate, or high-affinity. The low affinity receptor (IL-2Rα alone) is not functional; signaling by IL-2 involves either the high affinity hetero-trimeric receptor containing IL-2Rα, IL-2Rβ and the common cytokine receptor gamma chain (originally named IL-2Rγ and now generally denoted as γc) or the intermediate affinity heterodimeric receptor composed of IL-2Rβ and γc. IL-2 stimulation induces the activation of the Janus family tyrosine kinases JAK1 and JAK3, which associate with IL-2Rβ and γc, respectively. These kinases in turn phosphorylate IL-2Rβ and induce tyrosine phosphorylation of STATs (signal transducers and activators of transcription) and various other downstream targets. The downstream signaling pathways activated by IL-2 also involves mitogen-activated protein kinase and phosphoinositide 3-kinase signaling modules, leading to both mitogenic and anti-apoptotic signals.
Please access this pathway at NetSlim database. NetPath is a collaborative project between PandeyLab at Johns Hopkins University and the Institute of Bioinformatics. If you use this pathway, please cite the NetPath website until the pathway is published.

How the pathway is wired (the order is not curated; it follows the arrows of the diagram):
1. IL2RB is linked to IL2RG
2. IL2RG -> JAK3
3. JAK3 -> PTK2B
4. JAK3 -> JAK1
5. JAK3 -> STAM
6. JAK1 is linked to JAK1
7. D -> PIK3R2
8. D -> PTPN11
9. D -> CBL
10. CBL -> GRB2
11. GRB2 -> SOS1
12. D -> LYN
13. LYN -> MAPK3 (LOC486758)
14. MAPK3 (LOC486758) -> PLCB1
15. MAPK3 (LOC486758) -> MAPK3 (LOC486758) (dashed line)
16. D -> JAK3
17. FYN -> PIK3R2
18. SHC1 -> GRB2
19. SHB -> PIK3R1
20. CRKL -> CBL
21. AKT1 -> AKT1 (dashed line)
22. SOCS3 is linked to LYN
23. PTPN6 -> IL2RB
24. PTPN6 -> JAK1
25. PTPN6 -> JAK3
26. PTPN6 -> IRS2
27. GAB2 -> PIK3R1
28. D -> RAF1
29. STAM2 -> STAT3
30. CHUK is linked to D
31. D -> STAM2
32. TERT -> MTOR
33. TERT -> RPS6KB1
34. TERT -> TERT (dashed line)
35. RPS6KB1 -> RELA
36. RPS6KB1 -> NFKB1
37. RELA -> RELA (dashed line)
38. NFKB1 -> NFKB1 (dashed line)
39. D -> STAT3
40. D is linked to MAP2K1
41. MAP2K1 -> MAPKAPK2
42. MAP2K1 -> MAPK9
43. MAP2K1 -> MAPK14
44. STAT5A -> STAT5B
45. STAT5A -> STAT5A (dashed line)
46. STAT5B -> STAT5A
47. STAT5B -> STAT5B (dashed line)
48. MAP2K2 is linked to MAP2K1
49. MAP2K2 -> MAPK8
50. YBX1 (LOC479011) -> YBX1 (LOC479011) (dashed line)
51. MAPK1 -> PLCB1
52. MAPK1 -> MAPK1 (dashed line)
53. IL2RA -> ICAM1
54. D -> FYN
55. ITM2B -> BCL2
56. JAK2 is linked to JAK3
57. LOC480438 (HSP90AA1) -> AKT1
58. AKT1 -> TERT
59. AKT1 -> FOXO3A
60. NR3C1 -> STAT5B
61. NMI -> STAT5A
62. NMI is linked to STAT5A
63. ETS1 -> STAT5B
64. ETS2 -> STAT5B

Also drawn, without a connecting line: PIK3CB; PIK3CD; PIK3CG

Members (74): IL2, STAT5B, JAK3, CRK, VAV1, STAT1, CREB1, ETS2, LYN, AKT1, TERT, CISH, ETS1, PTPN11, RACK1, SOCS1, STAT5A, SHB, PIK3CD, EIF4E, CBL, STAM, LCK, IL2RB, IL2RA, RAF1, CD53, ICAM1, MTOR, EIF3B, JAK1, GRB2, MAP2K1, SYK, BCL2, MKNK1, PIK3R1, SOCS3, PIK3CB, ITM2B, MAPK8, GAB2, STAT3, CHUK, PTK2B, JAK2, LOC479011, PIK3R2, NR3C1, PLCB1, RELA, PIK3CA, IL2RG, STAM2, NFKB1, PRKCZ, MAP2K2, NMI, FYN, HRAS, MAPK9, MAPKAPK2, MAPK1, RPS6KB1, PIK3CG, CRKL, SOS1, MAPK14, HSP90AA1, LOC486758, IRS1, PTPN6, SHC1, IRS2

Diagram labels: Accession Number: NetPath 14; Receptor; Ligand; Molecule in the pathway; Proteins in a complex interaction; CY -> PM; Enzyme complex; Molecular association; (Protein-protein interaction); Reactions through unknown mechanisms/molecules; PM -> CY; Phosphorylation; Autophosphorylation; Acetylation; Deacetylation; Glycosylation; Methylation; Demethylation; Palmitolyation; Dephosphorylation; Proteolytic cleavage; Sumoylation; Desumoylation; Ubiquitination; Deubiquitination; Activation; Inhibition; Recruitment; CY -> NU; Control; Translocation; Cytoplasm; Extracellular; Endosome; Endoplasmic reticulum; Golgi apparatus; Mitochondrion; Nucleus; Plasma membrane
References:
- Kandasamy K et al. (2010) NetPath: a public resource of curated signal transduction pathways. Genome Biol. PMID 20067622